Reaction: IMP + ATP = IDP + ADP
Mass and charge balanced.
Compounds:
- IMP (MNXM1101868; chebi:58053), C10H11N4O8P, charge -2, SMILES O=C1NC=NC2=C1N=CN2[C@@H]1O[C@H](COP(=O)([O-])[O-])[C@@H](O)[C@H]1O
- ATP (MNXM3; chebi:30616), C10H12N5O13P3, charge -4, SMILES NC1=NC=NC2=C1N=CN2[C@@H]1O[C@H](COP(=O)([O-])OP(=O)([O-])OP(=O)([O-])[O-])[C@@H](O)[C@H]1O
- IDP (MNXM1104559; chebi:58280), C10H11N4O11P2, charge -3, SMILES O=C1NC=NC2=C1N=CN2[C@@H]1O[C@H](COP(=O)([O-])OP(=O)([O-])[O-])[C@@H](O)[C@H]1O
- ADP (MNXM40333; chebi:456216), C10H12N5O10P2, charge -3, SMILES NC1=NC=NC2=C1N=CN2[C@@H]1O[C@H](COP(=O)([O-])OP(=O)([O-])[O-])[C@@H](O)[C@H]1O

The same reaction in each source database:
- SABIO-RK: ATP + IMP = ADP + IDP

Names: guanylate kinase
EC numbers: 2.7.4.8 (guanylate kinase)
Source identifiers: SABIO-RK 9866
MetaNetX MNXR134071
